# frizzled 1/7
KEGG ortholog K02432
Symbol: FZD1_7, fz

[Pathways]
mTOR signaling pathway (map04150)
Wnt signaling pathway (map04310)
Hippo signaling pathway (map04390)
Cadherin signaling (map04519)
Signaling pathways regulating pluripotency of stem cells (map04550)
Melanogenesis (map04916)
Cushing syndrome (map04934)
Alzheimer disease (map05010)
Pathways of neurodegeneration - multiple diseases (map05022)
Human papillomavirus infection (map05165)
Pathways in cancer (map05200)
Proteoglycans in cancer (map05205)
Basal cell carcinoma (map05217)
Breast cancer (map05224)
Hepatocellular carcinoma (map05225)
Gastric cancer (map05226)

[Diseases]
Breast cancer (H00031)
Hepatocellular carcinoma (H00048)

[Functional classification]
KEGG Orthology (KO) > Brite Hierarchies > Protein families: signaling and cellular processes > G protein-coupled receptors
G protein-coupled receptors > Frizzled / Smoothened family

[Genes in model organisms]
Homo sapiens (human): FZD1, FZD7
Mus musculus (house mouse): Fzd1, Fzd7
Drosophila melanogaster (fruit fly): fz
Caenorhabditis elegans (nematode): mom-5
Rattus norvegicus (rat): Fzd7, Fzd1
Danio rerio (zebrafish): fzd7a, fzd7b, fzd1

[Cross-references]
GO: 0042813
TC: 9.A.14.16.1 9.A.14.16.5

[References]
Sagara N et al. Molecular cloning, differential expression, and chromosomal localization of human frizzled-1, frizzled-2, and frizzled-7. Biochem Biophys Res Commun 252:117-22 (1998) PMID:9813155
Medina A et al. Xenopus frizzled 7 can act in canonical and non-canonical Wnt signaling pathways: implications on early patterning and morphogenesis. Mech Dev 92:227-37 (2000) doi:10.1016/S0925-4773(00)00240-9
